MNXR159965: O-antigen group O:44 polymerase yielding a short O antigen length (15 repeat units)

Reaction: Periplasmic O antigen group O:44 polysaccharide with a short chain length (15 repeat units) + 4 undecaprenyl diphosphate = 5 Periplasmic O antigen group O:44 repeat unit on undecaprenyl diphosphate carrier
Not balanced or not checked.

The same reaction in each source database:
- BiGG OA44PST (O-antigen group O:44 polymerase yielding a short O antigen length (15 repeat units)): 4 Undecaprenyl diphosphate + Periplasmic O antigen group O:44 polysaccharide with a short chain length (15 repeat units) = 5 Periplasmic O antigen group O:44 repeat unit on undecaprenyl diphosphate carrier
